Regulon: UxuR regulon
Species: Silicibacter TM1040
Database: RegPrecise 3
Biological process: Glucuronate utilization
Effector: Glucuronate
Regulator family: GntR/Others
Regulator locus tag: TM1040_3872
Regulog: UxuR - Rhodobacterales
Regulator type: Transcription factor
Regulation mode: repressor
Size: 10 genes in 2 operons
Method: comparative genomics reconstruction; positions are relative to the first gene's start codon

Regulated operons:
Operon uxuP-uidA-uxuR-uxuA
  Sites: TAATTGGTCAACCAATTT at -158 (score 5.8); GTTTTGGTTGACTGATTG at -95 (score 4.2); TTATTGGTTGACCAATAT at -53 (score 5.7)
  uxuP (TM1040_3870): predicted glucuronate TRAP transporter, periplasmic subunit
  uidA (TM1040_3871): Beta-glucuronidase precursor (EC 3.2.1.31)
  uxuR (TM1040_3872): D-glucuronate repressor, GntR family
  uxuA (TM1040_3873): Mannonate dehydratase (EC 4.2.1.8)
Operon uxuQ-uxuM-lfaA-uxuB-uxaC-kdgK
  Sites: ATATTGGTCAACCAATAA at -224 (score 5.4); AAATTGGTTGACCAATTA at -119 (score 6)
  uxuQ (TM1040_3869): predicted glucuronate TRAP transporter, small subunit
  uxuM (TM1040_3868): predicted glucuronate TRAP transporter, large subunit
  lfaA (TM1040_3867): Alpha-glucosidase (EC 3.2.1.20)
  uxuB (TM1040_3866): D-mannonate oxidoreductase (EC 1.1.1.57)
  uxaC (TM1040_3865): Uronate isomerase (EC 5.3.1.12)
  kdgK (TM1040_3864): 2-dehydro-3-deoxygluconate kinase (EC 2.7.1.45)
